microcystin-LF
Mus musculus, Comparative Toxicogenomics Database, MeSH C524165

Microcystin-LF affects the phosphorylation of protein:
- Mapt (PMID 21934130)
